1-Phosphatidyl-1D-myo-inositol 3-phosphate (cpd12572) in ModelSEED biochemistry

formula C11H15O16P2R2, charge -3, mass 468.0; SMILES *C(=O)OC[C@H](COP(=O)([O-])O[C@@H]1[C@H](O)[C@H](OP(=O)([O-])[O-])[C@@H](O)[C@H](O)[C@H]1O)OC(*)=O

Synonyms: 1,2-Diacyl-sn-glycero-3-phospho-(1'-myo-inositol-3'-phosphate); 2,3-bis(alkanoxy)propyl (1S,2R,3S,4S,5R,6R)-2,3,4,6-tetrahydroxy-5-(phosphonatooxy)cyclohexyl phosphate; a 1,2-diacyl-sn-glycero-3-phospho-(1D-myo-inositol-3-phosphate)

KEGG C04549; ChEBI 58088

Formed in:
- ATP + 1-Phosphatidyl-myo-inositol <=> ADP + H+ + 1-Phosphatidyl-1D-myo-inositol 3-phosphate (rxn06366, EC 2.7.1.137)
- H2O + 1-Phosphatidyl-1D-myo-inositol 3,4-bisphosphate <=> Phosphate + 1-Phosphatidyl-1D-myo-inositol 3-phosphate (rxn07230, EC 3.1.3.66)
- H2O + 1-Phosphatidyl-1D-myo-inositol 3,5-bisphosphate <=> Phosphate + 1-Phosphatidyl-1D-myo-inositol 3-phosphate (rxn12947)
- ATP + Phosphatidylinositol <=> ADP + H+ + 1-Phosphatidyl-1D-myo-inositol 3-phosphate (rxn39392)
- ATP + L-1-phosphatidyl-inositols <=> ADP + H+ + 1-Phosphatidyl-1D-myo-inositol 3-phosphate (rxn48776)
- Inositol 3-phosphate + a CDP-1,2-diacyl-sn-glycerol <=> CMP + H+ + 1-Phosphatidyl-1D-myo-inositol 3-phosphate (rxn54884)
- 1-Phosphatidyl-1D-myo-inositol 3-phosphate [inside] <=> 1-Phosphatidyl-1D-myo-inositol 3-phosphate [outside] (rxn56425)
Consumed in:
- H2O + 1-Phosphatidyl-1D-myo-inositol 3-phosphate <=> Phosphate + 1-Phosphatidyl-myo-inositol (rxn06367, EC 3.1.3.64)
- 1-Phosphatidyl-1D-myo-inositol 3-phosphate <=> Phosphatidylinositol-3,4,5-trisphosphate (rxn06714)
- ATP + 1-Phosphatidyl-1D-myo-inositol 3-phosphate <=> ADP + H+ + 1-Phosphatidyl-1D-myo-inositol 3,5-bisphosphate (rxn06976, EC 2.7.1.150)
- 2 ATP + 1-Phosphatidyl-1D-myo-inositol 3-phosphate <=> 2 ADP + 2 H+ + Phosphatidylinositol-3,4,5-trisphosphate (rxn11999)
- H2O + 1-Phosphatidyl-1D-myo-inositol 3-phosphate <=> Phosphate + Phosphatidylinositol (rxn39393)
- H2O + 1-Phosphatidyl-1D-myo-inositol 3-phosphate <=> Phosphate + L-1-phosphatidyl-inositols (rxn48746)
- ATP + 1-Phosphatidyl-1D-myo-inositol 3-phosphate <=> ADP + H+ + 1-Phosphatidyl-1D-myo-inositol 3,4-bisphosphate (rxn55517)